Text mining of the figure suggests these Homo sapiens genes: TSC1, TSC2, RHEB, MTOR, PTEN, RICTOR, RAB1A, UVRAG, NUMB, ZYX, ATXN1L, SCRIB, RUBCN, MTMR3, BCL2, ATG3, ATG12

Caption: Map of phospho-proteins in cellular signaling pathways that regulate YPP expression in mosquito fat body. Each large box represents a cell with proteins involved in specific signaling pathways. Grey boxes are pathways that have been previously identified as regulators of mosquito vitellogenesis, the green box marks the newly identified Hippo pathway. Small boxes within the cells represent proteins with abbreviated names. For full list of abbreviated proteins refer to Supplemental Tables 1–6. A green circle indicates that at least one phospho-site within the attached protein was identified in our dataset. The size of the green circle corresponds to the number of phospho-sites identified. The dotted circles represent a nucleus. Lines with an arrow represent activation, lines with a T-end represent repression. (A) Ecdysone signaling pathway-20E, 20 hydroxyecdysone; EcR, ecdysone receptor; USP, ultraspiracle; E74, Ecdysone-induced protein 74; E75, Ecdysone-induced protein 75; vg-1 vitellogenin 1. (B) mTOR signaling pathway. AA, amino acid. (C) FOXO signaling pathways. ILP, insulin-like peptide; IR, insulin receptor. (D) Autophagy signaling pathway. MTORC1, mechanistic target of rapamycin complex 1. (E) Notch signaling pathway. (F) Hippo signaling pathway
Paper: Phosphoproteomics analyses of Aedes aegypti fat body reveals blood meal-induced signaling and metabolic pathways. April D. Lopez, et al. Heliyon. 2024 Nov 30;10(22). PMC11615488, F5
Pathway figure: Map of phospho-proteins in cellular signaling pathways that regulate YPP expression in mosquito fat body
